A compound

[Properties]
  Formula: C15H22O
  Exact mass: 218.1671
  Mol weight: 218.33

Name of this compound: Nootkatone
KEGG compound C17914

[Cross-references]
  CAS: 4674-50-4
  PubChem: 96024137
  ChEBI: 81377
  KNApSAcK: C00016987
  J-GLOBAL: J14.286G
